Curated chemical-gene interactions, Comparative Toxicogenomics Database
Organism: Homo sapiens

The compound results in increased expression of mRNA:
- CDKN1A, COIL, JADE2, KLHL42, SUV39H1, TMEM87A (PMID 33770205)
- MIR16-1, MIR320A, MIR494, MIR660 (PMID 23538750)

The compound results in decreased expression of mRNA:
- MIR130B, MIR20A, MIR27A, MIR574, MIR7-1 (PMID 23538750)
- DMXL1, HIP1, SWT1, TPCN1 (PMID 33770205)

The compound results in decreased expression of protein:
- BCL2, BCL2L1, EZH2, G6PD, HK2, MCL1, SLC2A1, TIGAR (PMID 32001260)

The compound results in increased expression of protein:
- BAX, CYCS (PMID 32001260)
- CDH1 (PMID 21114963)

The compound affects the expression of mRNA:
- DACT3 (PMID 18538736)

The compound results in decreased activity of protein:
- EZH2 (PMID 29391238)

The compound results in increased degradation of protein:
- NSD2 (PMID 32001260)

Interactions in context:
- the compound inhibits the reaction [Resveratrol results in decreased expression of ACTA2 mRNA] (PMID 26934322)
- the compound inhibits the reaction [Smoke analog results in increased expression of BMI1 protein] (PMID 25526925)
- [the compound co-treated with trichostatin A] affects the expression of CCND1 protein (PMID 18538736)
- [the compound co-treated with trichostatin A] affects the expression of CD44 protein (PMID 18538736)
- [the compound co-treated with trichostatin A] affects the expression of CTNNB1 protein (PMID 18538736)
- [[the compound co-treated with trichostatin A] affects the acetylation of and affects the methylation of H3-4 protein] which affects the expression of DACT3 (PMID 18538736)
- [[the compound co-treated with trichostatin A] affects the acetylation of and affects the methylation of H4C16 protein] which affects the expression of DACT3 (PMID 18538736)
- [the compound co-treated with trichostatin A] affects the expression of DACT3 mRNA (PMID 18538736)
- [the compound co-treated with trichostatin A] affects the expression of DACT3 protein (PMID 18538736)
- [the compound co-treated with trichostatin A] affects the expression of DVL2 protein (PMID 18538736)
- the compound inhibits the reaction [EZH2 protein binds to MIR26A1 promoter] (PMID 23538750)
- the compound inhibits the reaction [EZH2 protein binds to MIR26A2 promoter] (PMID 23538750)
- [the compound co-treated with trichostatin A] affects the expression of LEF1 protein (PMID 18538736)
- the compound inhibits the reaction [Smoke analog results in decreased expression of MIR218-1 mRNA] (PMID 25526925)
- the compound inhibits the reaction [MYC protein binds to MIR26A1 promoter] (PMID 23538750)
- the compound inhibits the reaction [MYC protein binds to MIR26A2 promoter] (PMID 23538750)
- [the compound co-treated with trichostatin A] affects the expression of MYC protein (PMID 18538736)
- the compound promotes the reaction [(+)-JQ1 compound results in decreased expression of MYC protein] (PMID 23538750)
- the compound promotes the reaction [MYC protein results in increased susceptibility to (+)-JQ1 compound] (PMID 23538750)
- (+)-JQ1 compound promotes the reaction [MYC protein results in increased susceptibility to the compound] (PMID 23538750)
- MYC protein results in increased susceptibility to the compound (PMID 23538750)
- benzyloxycarbonylleucyl-leucyl-leucine aldehyde inhibits the reaction [the compound results in increased degradation of NSD2 protein] (PMID 32001260)
- the compound inhibits the reaction [Resveratrol results in decreased expression of ZEB1 mRNA] (PMID 26934322)

Effects on cell and tissue processes:
- the compound promotes the reaction [(+)-JQ1 compound results in increased cell death], in Blood, Cell Line, Tumor (PMID 23538750)
- the compound results in increased cell death, in Blood, Cell Line, Tumor (PMID 23538750)
- (+)-JQ1 compound promotes the reaction [the compound results in increased cell death], in Blood, Cell Line, Tumor (PMID 23538750)
- the compound promotes the reaction [(+)-JQ1 compound results in decreased cell population proliferation], in Blood, Cell Line, Tumor (PMID 23538750)
- the compound results in decreased cell population proliferation, in Blood, Cell Line, Tumor (PMID 23538750)
- (+)-JQ1 compound promotes the reaction [the compound results in decreased cell population proliferation], in Blood, Cell Line, Tumor (PMID 23538750)
- the compound results in increased glutathione metabolic process, in MCF-7 Cells (PMID 32001260)
- [the compound results in increased glutathione metabolic process] which results in decreased abundance of Glutathione, in MCF-7 Cells (PMID 32001260)
- the compound analog inhibits the reaction [Smoke results in increased histone H3-K27 trimethylation], in Bronchi, Epithelial Cells, Cell Line, Transformed (PMID 25526925)
- the compound results in decreased histone H3-K27 trimethylation, in MCF-7 Cells (PMID 32001260)
- the compound results in decreased histone H3-K36 dimethylation, in MCF-7 Cells (PMID 32001260)
- the compound results in decreased histone H3-K36 trimethylation, in MCF-7 Cells (PMID 32001260)
- the compound results in decreased histone H3-K4 trimethylation, in MCF-7 Cells (PMID 32001260)
- the compound results in decreased NADPH regeneration, in MCF-7 Cells (PMID 32001260)
- the compound results in increased negative regulation of cell population proliferation, in MCF-7 Cells (PMID 32001260)
- Acetylcysteine inhibits the reaction [the compound results in increased negative regulation of cell population proliferation], in MCF-7 Cells (PMID 32001260)
- the compound results in increased peptidase activator activity involved in apoptotic process, in MCF-7 Cells (PMID 32001260)
- the compound inhibits the reaction [Potassium Dichromate results in increased positive regulation of histone H3-K9 dimethylation], in Lung, Epithelial Cells, Cell Line (PMID 29391238)
- the compound inhibits the reaction [Potassium Dichromate results in increased positive regulation of histone H3-K9 trimethylation], in Lung, Epithelial Cells, Cell Line (PMID 29391238)
- the compound results in increased positive regulation of reactive oxygen species biosynthetic process, in MCF-7 Cells (PMID 32001260)
- the compound results in increased response to antineoplastic agent, in MCF-7 Cells (PMID 32001260)
- [the compound results in increased response to antineoplastic agent] which results in increased susceptibility to Tamoxifen, in MCF-7 Cells (PMID 32001260)

Compound: 3-deazaneplanocin (MeSH C048460)
